Automatic matches of the figure's words to Homo sapiens gene names (unchecked): CTNNB1, APC, LRP5, LRP6, EZH2, USP7, MST1, LATS1, USP22, UCHL3

Caption: Roles of DUBs in Wnt/β-catenin pathway, MYC signaling pathway and Hippo pathway in HNSCC. Wnt/β-catenin pathway: When there is no Wnt signal present in the cell, a destructive complex that consists of APC protein, Axin, CK1a, GSK3 and β-catenin degrades cytoplasmic β-catenin. After the formation of the complex, β-catenin begins to be phosphorylated sequentially and undergoes UPS-mediated degradation. Wnt signaling is activated and the Wnt ligand forms complexes by binding to Frizzled receptor and Lrp5/6. After complex formation, scaffold proteins are recruited to the receptor, which is phosphorylated and inhibits degradation of β-linker proteins. This allows β-catenin proteins to transpose into the nucleus, where they bind to TCF/LEF transcription factors, activating the transcription of Wnt target genes. USP7 is able to inhibit the expression of the Wnt/β-catenin pathway; however, the underlying mechanism remains elusive. MYC signaling pathway: MYC is activated by the nuclear translocation of β-catenin, and maintains intracellular homeostasis and cell proliferation. USP22 is a positive regulator of the MYC signaling pathway but the molecular mechanism remains to be elucidated. Hippo pathway: Physiologically, the Hippo pathway is normally active and the LATS1/2 kinases are phosphorylated and activated by MST1 and MST2. Subsequently, LATS1/2 kinases phosphorylate YAP and TAZ, ultimately leading to nuclear exclusion of YAP/TAZ. YAP and TAZ translocate to the nucleus when the core Hippo kinases are inactive; subsequently, they bind to TEAD family proteins to promote cell growth and proliferation or interact with other transcription factors or signaling molecules. UCHL3 is a new YAP-deubiquitinating enzyme with the ability to regulate YAP deubiquitination and stabilization. APC, adenomatous polyposis coli; CK1a, casein kinase 1a; GSK3, glycogen synthase kinase-3; TCF/LEF, T-cell factor/lymphoid enhancer-binding factor; MST, Mammalian sterile 20-like kinase; EZH2, enhancer of zeste homolog 2; YAP, Yes-associated protein; TAZ, PDZ-binding motif; TEAD, TEA domain transcription factor; UCHs, ubiquitin carboxy-terminal hydrolases; DVL, disheveled segment polarity protein; GPCR, G protein-coupled receptors
Paper: Effect of deubiquitinases in head and neck squamous cell carcinoma (Review). Jiahui Wang, et al. Oncol Lett. 2025 Jun;29(6). PMC12056481, F4
Pathway figure: DUBs in Wnt/Beta-catenin pathway, MYC signaling pathway and Hippo pathway in HNSCC
